Pathway: iron-sulfur cluster biosynthesis
Organism: Bos taurus (Bovine)

Class: Cofactor biosynthesis

Member: LYR motif-containing protein 4, gene LYRM4, UniProt Q0VCG0
  Location: Mitochondrion. Nucleus
  Function: Stabilizing factor, of the core iron-sulfur cluster (ISC) assembly complex, that regulates, in association with NDUFAB1, the stability and the cysteine desulfurase activity of NFS1 and participates in the [2Fe-2S] clusters assembly on the scaffolding protein ISCU (By similarity). The core iron-sulfur cluster (ISC) assembly complex is involved in the de novo synthesis of a [2Fe-2S] cluster, the first step of the mitochondrial iron-sulfur protein biogenesis. This process is initiated by the cysteine desulfurase complex (NFS1:LYRM4:NDUFAB1) that produces persulfide which is delivered on the scaffold protein ISCU in a FXN-dependent manner. Then this complex is stabilized by FDX2 which provides reducing equivalents to accomplish the [2Fe-2S] cluster assembly. Finally, the [2Fe-2S] cluster is transferred from ISCU to chaperone proteins, including HSCB, HSPA9 and GLRX5 (By similarity). May also participates in the iron-sulfur protein biogenesis in the cytoplasm through its interaction with the cytoplasmic form of NFS1 (By similarity).
  Evidence for the pathway: by similarity
